RHEA:36515: tetracosanoyl-CoA + malonyl-CoA + H(+) = 3-oxohexacosanoyl-CoA + CO2 + CoA

Left side:
- tetracosanoyl-CoA [tetracosanoyl-CoA(4−)]: CHEBI:65052; formula C45H78N7O17P3S, charge -4; SMILES CCCCCCCCCCCCCCCCCCCCCCCC(=O)SCCNC(=O)CCNC(=O)[C@H](O)C(C)(C)COP(=O)([O-])OP(=O)([O-])OC[C@H]1O[C@@H](n2cnc3c(N)ncnc32)[C@H](O)[C@@H]1OP(=O)([O-])[O-]
- malonyl-CoA [malonyl-CoA(5−)]: CHEBI:57384; formula C24H33N7O19P3S, charge -5; SMILES CC(C)(COP(=O)([O-])OP(=O)([O-])OC[C@H]1O[C@@H](n2cnc3c(N)ncnc32)[C@H](O)[C@@H]1OP(=O)([O-])[O-])[C@@H](O)C(=O)NCCC(=O)NCCSC(=O)CC(=O)[O-]
- H(+) [hydron]: CHEBI:15378; formula H, charge 1; SMILES [H+]
Right side:
- 3-oxohexacosanoyl-CoA [3-oxohexacosanoyl-CoA(4−)]: CHEBI:73980; formula C47H80N7O18P3S, charge -4; SMILES CCCCCCCCCCCCCCCCCCCCCCCC(=O)CC(=O)SCCNC(=O)CCNC(=O)[C@H](O)C(C)(C)COP(=O)([O-])OP(=O)([O-])OC[C@H]1O[C@@H](n2cnc3c(N)ncnc32)[C@H](O)[C@@H]1OP(=O)([O-])[O-]
- CO2 [carbon dioxide]: CHEBI:16526; formula CO2, charge 0; SMILES O=C=O
- CoA [coenzyme A(4−)]: CHEBI:57287; formula C21H32N7O16P3S, charge -4; SMILES CC(C)(COP(=O)([O-])OP(=O)([O-])OC[C@H]1O[C@@H](n2cnc3c(N)ncnc32)[C@H](O)[C@@H]1OP(=O)([O-])[O-])[C@@H](O)C(=O)NCCC(=O)NCCS
Reaction SMILES (left to right): CCCCCCCCCCCCCCCCCCCCCCCC(=O)SCCNC(=O)CCNC(=O)[C@H](O)C(C)(C)COP(=O)([O-])OP(=O)([O-])OC[C@H]1O[C@@H](N2C=NC3=C2N=CN=C3N)[C@H](O)[C@@H]1OP(=O)([O-])[O-].CC(C)(COP(=O)([O-])OP(=O)([O-])OC[C@H]1O[C@@H](N2C=NC3=C2N=CN=C3N)[C@H](O)[C@@H]1OP(=O)([O-])[O-])[C@@H](O)C(=O)NCCC(=O)NCCSC(=O)CC(=O)[O-].[H+]>>CCCCCCCCCCCCCCCCCCCCCCCC(=O)CC(=O)SCCNC(=O)CCNC(=O)[C@H](O)C(C)(C)COP(=O)([O-])OP(=O)([O-])OC[C@H]1O[C@@H](N2C=NC3=C2N=CN=C3N)[C@H](O)[C@@H]1OP(=O)([O-])[O-].O=C=O.CC(C)(COP(=O)([O-])OP(=O)([O-])OC[C@H]1O[C@@H](N2C=NC3=C2N=CN=C3N)[C@H](O)[C@@H]1OP(=O)([O-])[O-])[C@@H](O)C(=O)NCCC(=O)NCCS
Status: approved, chemically balanced.
Gene Ontology function: GO:0009922 fatty acid elongase activity
Cross-references: Reactome R-HSA-548830.3
Specific form of: a very-long-chain acyl-CoA + malonyl-CoA + H(+) = a very-long-chain 3-oxoacyl-CoA + CO2 + CoA (RHEA:32727)

Enzymes curated in Swiss-Prot (3 proteins, 2 organisms):
- Homo sapiens (Human): ELOVL1, Very long chain fatty acid elongase 1 (Q9BW60; physiological direction left-to-right; experimental; PMID:20937905); ELOVL4, Very long chain fatty acid elongase 4 (Q9GZR5; physiological direction left-to-right; experimental; PMID:20937905)
- Mus musculus (Mouse): Elovl1, Very long chain fatty acid elongase 1 (Q9JLJ5; physiological direction left-to-right; experimental; PMID:23689133)

Literature: PMID:23689133, PMID:20937905
